Reaction class: C5a-C6a:C2b+*-*+O6a:C1a+O5a-C1a+O6a
KEGG reaction class RC01277 (atom-type changes at the reaction centre, the different atoms and the matched atoms)

Substrate-product pairs
  Acetate / 2-Hydroxy-6-keto-2,4-heptadienoate

Reactions
  2-Hydroxy-2,4-pentadienoate + Acetate <=> 2-Hydroxy-6-keto-2,4-heptadienoate + H2O (R05138)

Pathways
  Degradation of aromatic compounds (rn01220)

Orthologs
  2-hydroxy-6-oxohepta-2,4-dienoate hydrolase [EC:3.7.1.25] (K10702)
